Reaction: alpha-L-arabinofuranose = 1-5-L-Arabinooligosaccharides + H2O
Not balanced or not checked.
Compounds:
- alpha-L-arabinofuranose (MNXM735718; chebi:28772), C5H10O5, charge 0, SMILES OC[C@@H]1O[C@@H](O)[C@H](O)[C@H]1O
- 1-5-L-Arabinooligosaccharides (MNXM741622; seedM:cpd21759), C30H48O25*2, charge 0, SMILES [*]OC[C@@H]1O[C@@H](OC[C@@H]2O[C@@H](OC[C@@H]3O[C@@H](OC[C@@H]4O[C@@H](OC[C@@H]5O[C@@H](OC[C@@H]6O[C@@H](O[*])[C@H](O)[C@H]6O)[C@H](O)[C@H]5O)[C@H](O)[C@H]4O)[C@H](O)[C@H]3O)[C@H](O)[C@H]2O)[C@H](O)[C@H]1O
- H2O (WATER; mnx:WATER), H2O, charge 0, SMILES [H]O[H]

The same reaction in each source database:
- ModelSEED: H2O + 1-5-L-Arabinooligosaccharides = alpha-L-Arabinose

Names: alpha-L-arabinosidase; 3.2.1.55-RXN.c; L-arabinosidase; alpha-L-arabinanase; alpha-L-arabinofuranoside arabinofuranohydrolase; alpha-L-arabinofuranoside hydrolase; alpha-N-arabinofuranosidase; alpha-arabinofuranosidase,polysaccharide alpha-L-arabinofuranosidase; alpha-arabinosidase; arabinosidase; 3.2.1.55-RXN.e; non-reducing end alpha-L-arabinofuranosidase
EC numbers: 3.2.1.55 (non-reducing end alpha-L-arabinofuranosidase)
Source identifiers: ModelSEED rxn17972, ModelSEED rxn17973
MetaNetX MNXR174365
